Tuspetinib (USAN/INN)
KEGG drug D12476

[Properties]
Formula: C29H33ClN6
Exact mass: 500.2455
Mol weight: 501.06

[Efficacy]
Antineoplastic, Tyrosine kinase inhibitor

[Targets]
FLT3 (CD135)
SYK
KIT* (CD117) [HSA_VAR:3815v1]
JAK

[Pathways of the targets]
MAPK signaling pathway (hsa04010)
Ras signaling pathway (hsa04014)
PI3K-Akt signaling pathway (hsa04151)
Hematopoietic cell lineage (hsa04640)
Pathways in cancer (hsa05200)
Acute myeloid leukemia (hsa05221)

[Class]
Antineoplastic
DG01918  Tyrosine kinase inhibitor

[Classification]
Drug groups > Antineoplastic > DG01918  Tyrosine kinase inhibitor
Target-based classification of drugs > Protein kinases > Receptor tyrosine kinases (RTK) > PDGFR family > KIT* (CD117) [HSA_VAR:3815v1]
Target-based classification of drugs > Protein kinases > Receptor tyrosine kinases (RTK) > PDGFR family > FLT3 (CD135)
Target-based classification of drugs > Protein kinases > Non-receptor tyrosine kinases > SYK family > SYK
Target-based classification of drugs > Protein kinases > Non-receptor tyrosine kinases > JAK family > JAK

[Comment]
Treatment of patients with acute myeloid leukemia

[Cross-references]
CAS: 2294874-49-8
PubChem: 497620889
